vadimezan
Rattus norvegicus, Comparative Toxicogenomics Database, MeSH C066668

Vadimezan results in increased expression of protein:
- Il1a, Il6, Tnf, Vegfa (PMID 16944150)
